L-ascorbate degradation I (bacterial, anaerobic)

Source: MetaCyc pathway diagram

Identifier: PWY0-301

Processes:
1. L-ascorbate 6-phosphate + H2O => 3-keto-L-gulonate 6-phosphate
   catalysed by: UlaG
2. H+ + 3-keto-L-gulonate 6-phosphate => L-xylulose 5-phosphate + CO2
   catalysed by: UlaD; SgbH
3. L-xylulose 5-phosphate => L-ribulose 5-phosphate
   catalysed by: UlaE
4. L-ribulose 5-phosphate <=> D-xylulose 5-phosphate
   catalysed by: SgbE; UlaF; AraD
